Phosphatidylethanolamine Biosynthesis PE(11D5/13M5) (SMP0030338, PW031220)

Organism: Homo sapiens
Category: Metabolite Pathway / Metabolic

Reactions and transport
1. Ethanolamine + Adenosine triphosphate => Adenosine diphosphate + Hydrogen Ion + O-Phosphoethanolamine; enzyme: Choline kinase alpha (CHKA); EC 2.7.1.82
2. Cytidine triphosphate + O-Phosphoethanolamine => CDP-Ethanolamine + Pyrophosphate; enzyme: Ethanolamine-phosphate cytidylyltransferase (PCYT2); EC 2.7.7.14
3. CDP-Ethanolamine + DG(11D5/13M5/0:0) => Cytidine monophosphate + PE(11D5/13M5); enzyme: Choline/ethanolaminephosphotransferase 1 (CEPT1)
4. PC(11D5/13M5) + L-Serine => PS(11D5/13M5) + Choline; enzyme: Phosphatidylserine synthase 1 (PTDSS1); EC 2.7.8.-
5. PS(11D5/13M5) => PE(11D5/13M5) + Carbon dioxide; enzyme: Phosphatidylserine decarboxylase proenzyme (PISD)

Linked pathways
Phosphatidylcholine Biosynthesis via PC(11D5/13M5)

Proteins
Phosphatidylserine synthase 1 (PTDSS1, P48651); Phosphatidylserine decarboxylase proenzyme (PISD, Q9UG56); Ethanolamine-phosphate cytidylyltransferase (PCYT2, Q99447); Choline/ethanolaminephosphotransferase 1 (CEPT1, Q9Y6K0); Choline kinase alpha (CHKA, P35790)

Metabolites
Adenosine diphosphate; Adenosine triphosphate; CDP-Ethanolamine; Carbon dioxide; Choline; Cytidine monophosphate; Cytidine triphosphate; DG(11D5/13M5/0:0); Ethanolamine; Hydrogen Ion; L-Serine; O-Phosphoethanolamine; PC(11D5/13M5); PE(11D5/13M5); PS(11D5/13M5); Pyrophosphate

Summary
Phosphatidylethanolamines (PE) are a class of phospholipids that incorporate a phosphoric acid headgroup into a diacylglycerol backbone. They are the second most abundant phospholipid in eukaryotic cell membranes, and contrary to phosphatidylcholine, it is concentrated with phosphatidylserine in the cell membrane's inner leaflet. In Homo sapiens, there exist two phosphatidylethanolamine biosynthesis pathways. In the visualization, all enzymes that are dark green in colour are membrane-localized. The first pathway synthesizes phosphatidylethanolamine from ethanolamine via the Kennedy pathway. First, the cytosol-localized enzyme choline/ethanolamine kinase catalyzes the conversion of choline into phosphocholine. Second, choline-phosphate cytidylyltransferase, localized to the endoplasmic reticulum membrane, catalyzes the conversion of phosphocholine to CDP-choline. Last, choline/ethanolaminephosphotransferase catalyzes phosphatidylcholine biosynthesis from CDP-choline. It requires either magnesium or manganese ions as cofactors. Phosphatidylethanolamine is also synthesized from phosphatidylserine at the mitochondrial inner membrane by phosphatidylserine decarboxylase. Phosphatidylserine, itself, is synthesized using a base-exchange reaction with phosphatidylcholine. This reaction is catalyzed by phosphatidylserine synthase which is located in the endoplasmic reticulum membrane.

References
PMID 22791820, PMID 10893425, PMID 19915674, PMID 1618328, PMID 16554811, PMID 15489334, PMID 9083101, PMID 14702039